pyrimethanil
Danio rerio, Comparative Toxicogenomics Database, MeSH C108337

Pyrimethanil results in decreased expression of mRNA:
- bcl2a, bmp10, bmp2b, ctnnb1, gata4, id2a, lef1, myh7, nppa, tbx2b (PMID 32388256)
- baxa, casp8, casp9, crhb, cxcl18b, cyp19a1a, thrb, tnfb, tp53 (PMID 29091792)

Pyrimethanil results in increased expression of mRNA:
- casp6b.1, casp9, gsk3ba, tp53 (PMID 32388256)
- cat, tshba (PMID 29091792)
- vtg1, vtg2 (PMID 33352482)

Pyrimethanil affects the expression of mRNA:
- il1b (PMID 29091792)
- myl6 (PMID 32388256)

Pyrimethanil results in increased activity of protein:
- cat (PMID 32388256)

Interactions in context:
- [iprodione co-treated with pyrimethanil co-treated with acetamiprid] results in increased expression of BAXA mRNA (PMID 29091792)
- [iprodione co-treated with pyrimethanil] results in decreased expression of BAXA mRNA (PMID 29091792)
- [pyrimethanil co-treated with acetamiprid] results in increased expression of BAXA mRNA (PMID 29091792)
- [pyrimethanil co-treated with pyrachlostrobin co-treated with acetamiprid] results in increased expression of BAXA mRNA (PMID 29091792)
- [pyrimethanil co-treated with pyrachlostrobin] results in decreased expression of BAXA mRNA (PMID 29091792)
- [iprodione co-treated with pyrimethanil co-treated with acetamiprid] results in increased expression of CASP8 mRNA (PMID 29091792)
- [iprodione co-treated with pyrimethanil] results in decreased expression of CASP8 mRNA (PMID 29091792)
- [iprodione co-treated with pyrimethanil co-treated with acetamiprid] results in decreased expression of CASP9 mRNA (PMID 29091792)
- [iprodione co-treated with pyrimethanil] results in decreased expression of CASP9 mRNA (PMID 29091792)
- [pyrachlostrobin co-treated with pyrimethanil co-treated with acetamiprid] results in decreased expression of CASP9 mRNA (PMID 29091792)
- [iprodione co-treated with pyrimethanil co-treated with acetamiprid] results in increased expression of CAT mRNA (PMID 29091792)
- [pyrimethanil co-treated with pyrachlostrobin co-treated with acetamiprid] results in increased expression of CAT mRNA (PMID 29091792)
- [iprodione co-treated with pyrimethanil co-treated with pyrachlostrobin co-treated with acetamiprid] results in increased expression of CRHB mRNA (PMID 29091792)
- [iprodione co-treated with pyrimethanil co-treated with pyrachlostrobin] results in increased expression of CRHB mRNA (PMID 29091792)
- [iprodione co-treated with pyrimethanil] results in decreased expression of CRHB mRNA (PMID 29091792)
- [pyrimethanil co-treated with pyrachlostrobin co-treated with acetamiprid] results in decreased expression of CRHB mRNA (PMID 29091792)
- [iprodione co-treated with pyrimethanil co-treated with acetamiprid] affects the expression of CXCL18B mRNA (PMID 29091792)
- [iprodione co-treated with pyrimethanil co-treated with pyrachlostrobin co-treated with acetamiprid] results in increased expression of CXCL18B mRNA (PMID 29091792)
- [iprodione co-treated with pyrimethanil co-treated with pyrachlostrobin] results in increased expression of CXCL18B mRNA (PMID 29091792)
- [iprodione co-treated with pyrimethanil] results in decreased expression of CXCL18B mRNA (PMID 29091792)
- [pyrimethanil co-treated with pyrachlostrobin co-treated with acetamiprid] results in decreased expression of CXCL18B mRNA (PMID 29091792)
- [pyrimethanil co-treated with pyrachlostrobin] results in increased expression of CXCL18B mRNA (PMID 29091792)
- [iprodione co-treated with pyrimethanil co-treated with acetamiprid] results in increased expression of CYP19A1A mRNA (PMID 29091792)
- [iprodione co-treated with pyrimethanil co-treated with pyrachlostrobin co-treated with acetamiprid] results in increased expression of CYP19A1A mRNA (PMID 29091792)
- [iprodione co-treated with pyrimethanil co-treated with pyrachlostrobin] results in increased expression of CYP19A1A mRNA (PMID 29091792)
- [iprodione co-treated with pyrimethanil] results in decreased expression of CYP19A1A mRNA (PMID 29091792)
- [pyrimethanil co-treated with acetamiprid] results in decreased expression of CYP19A1A mRNA (PMID 29091792)
- [pyrimethanil co-treated with pyrachlostrobin co-treated with acetamiprid] results in increased expression of CYP19A1A mRNA (PMID 29091792)
- [iprodione co-treated with pyrimethanil] affects the expression of ESR1 mRNA (PMID 29091792)
- [iprodione co-treated with pyrimethanil co-treated with acetamiprid] results in increased expression of ESR1 mRNA (PMID 29091792)
- [iprodione co-treated with pyrimethanil co-treated with pyrachlostrobin co-treated with acetamiprid] affects the expression of ESR1 mRNA (PMID 29091792)
- [pyrimethanil co-treated with acetamiprid] results in increased expression of ESR1 mRNA (PMID 29091792)
- [pyrimethanil co-treated with pyrachlostrobin co-treated with acetamiprid] results in increased expression of ESR1 mRNA (PMID 29091792)
- [pyrimethanil co-treated with pyrachlostrobin] results in increased expression of ESR1 mRNA (PMID 29091792)
- [iprodione co-treated with pyrimethanil co-treated with acetamiprid] results in increased expression of IL1B mRNA (PMID 29091792)
- [iprodione co-treated with pyrimethanil co-treated with pyrachlostrobin co-treated with acetamiprid] results in increased expression of IL1B mRNA (PMID 29091792)
- [pyrimethanil co-treated with acetamiprid] results in decreased expression of IL1B mRNA (PMID 29091792)
- [pyrimethanil co-treated with pyrachlostrobin co-treated with acetamiprid] results in increased expression of IL1B mRNA (PMID 29091792)
- [pyrimethanil co-treated with pyrachlostrobin] results in increased expression of IL1B mRNA (PMID 29091792)
- [iprodione co-treated with pyrimethanil] results in increased expression of SOD1 mRNA (PMID 29091792)
- [iprodione co-treated with pyrachlostrobin co-treated with acetamiprid co-treated with pyrimethanil] results in increased expression of SOD2 mRNA (PMID 29091792)
- [iprodione co-treated with pyrimethanil co-treated with acetamiprid] results in increased expression of THRAA mRNA (PMID 29091792)
- [iprodione co-treated with pyrimethanil] results in decreased expression of THRAA mRNA (PMID 29091792)
- [pyrachlostrobin co-treated with iprodione co-treated with pyrimethanil co-treated with acetamiprid] results in increased expression of THRAA mRNA (PMID 29091792)
- [pyrimethanil co-treated with pyrachlostrobin] results in decreased expression of THRAA mRNA (PMID 29091792)
- [iprodione co-treated with pyrimethanil co-treated with acetamiprid] results in decreased expression of THRB mRNA (PMID 29091792)
- [iprodione co-treated with pyrimethanil co-treated with pyrachlostrobin co-treated with acetamiprid] results in increased expression of THRB mRNA (PMID 29091792)
- [iprodione co-treated with pyrimethanil co-treated with pyrachlostrobin] results in decreased expression of THRB mRNA (PMID 29091792)
- [iprodione co-treated with pyrimethanil] results in decreased expression of THRB mRNA (PMID 29091792)
- [pyrimethanil co-treated with acetamiprid] results in increased expression of THRB mRNA (PMID 29091792)
- [pyrimethanil co-treated with pyrachlostrobin co-treated with acetamiprid] results in increased expression of THRB mRNA (PMID 29091792)
- [pyrimethanil co-treated with pyrachlostrobin] results in decreased expression of THRB mRNA (PMID 29091792)
- [iprodione co-treated with pyrimethanil co-treated with acetamiprid] results in increased expression of TNFB mRNA (PMID 29091792)
- [iprodione co-treated with pyrimethanil co-treated with pyrachlostrobin co-treated with acetamiprid] results in increased expression of TNFB mRNA (PMID 29091792)
- [iprodione co-treated with pyrimethanil co-treated with pyrachlostrobin] results in increased expression of TNFB mRNA (PMID 29091792)
- [iprodione co-treated with pyrimethanil] results in decreased expression of TNFB mRNA (PMID 29091792)
- [pyrimethanil co-treated with acetamiprid] results in decreased expression of TNFB mRNA (PMID 29091792)
- [pyrimethanil co-treated with pyrachlostrobin co-treated with acetamiprid] results in increased expression of TNFB mRNA (PMID 29091792)
- [pyrimethanil co-treated with pyrachlostrobin] results in increased expression of TNFB mRNA (PMID 29091792)
- [iprodione co-treated with pyrimethanil co-treated with acetamiprid] results in increased expression of TP53 mRNA (PMID 29091792)
- [iprodione co-treated with pyrimethanil co-treated with pyrachlostrobin co-treated with acetamiprid] results in increased expression of TP53 mRNA (PMID 29091792)
- [iprodione co-treated with pyrimethanil co-treated with pyrachlostrobin] results in increased expression of TP53 mRNA (PMID 29091792)
- [iprodione co-treated with pyrimethanil] results in decreased expression of TP53 mRNA (PMID 29091792)
- [pyrimethanil co-treated with acetamiprid] results in increased expression of TP53 mRNA (PMID 29091792)
- [pyrimethanil co-treated with pyrachlostrobin co-treated with acetamiprid] results in increased expression of TP53 mRNA (PMID 29091792)
- [pyrimethanil co-treated with pyrachlostrobin] results in decreased expression of TP53 mRNA (PMID 29091792)
- [iprodione co-treated with pyrimethanil co-treated with acetamiprid] results in increased expression of TSHBA mRNA (PMID 29091792)
- [iprodione co-treated with pyrimethanil co-treated with pyrachlostrobin co-treated with acetamiprid] results in increased expression of TSHBA mRNA (PMID 29091792)
- [iprodione co-treated with pyrimethanil co-treated with pyrachlostrobin] results in increased expression of TSHBA mRNA (PMID 29091792)
- [iprodione co-treated with pyrimethanil] results in decreased expression of TSHBA mRNA (PMID 29091792)
- [pyrimethanil co-treated with acetamiprid] results in decreased expression of TSHBA mRNA (PMID 29091792)
- [pyrimethanil co-treated with pyrachlostrobin] results in decreased expression of TSHBA mRNA (PMID 29091792)

Effects on cell and tissue processes:
- pyrimethanil results in increased apoptotic process, in Embryo, Nonmammalian, Heart (PMID 32388256)
- pyrimethanil affects embryo development, in Embryo, Nonmammalian, Pericardium (PMID 32388256)
- pyrimethanil affects embryo development, in Embryo, Nonmammalian, Yolk Sac (PMID 32388256)
- pyrimethanil affects embryo development, in Embryo, Nonmammalian, Spine (PMID 32388256)
- pyrimethanil affects embryo development, in Embryo, Nonmammalian, Heart (PMID 32388256)
- pyrimethanil affects embryo development, in Embryo, Nonmammalian, Head (PMID 32388256)
- pyrimethanil inhibits the reaction [pyrimethanil affects embryo development], in Embryo, Nonmammalian, Heart (PMID 32388256)
- pyrimethanil results in decreased hatching, in Embryo, Nonmammalian (PMID 32388256)
- pyrimethanil results in decreased heart contraction, in Embryo, Nonmammalian (PMID 32388256)
- pyrimethanil affects pericardium development, in Embryo, Nonmammalian, Pericardium (PMID 32388256)
- pyrimethanil inhibits the reaction [pyrimethanil affects pericardium development], in Embryo, Nonmammalian, Pericardium (PMID 32388256)
- pyrimethanil affects reactive oxygen species metabolic process, in Embryo, Nonmammalian (PMID 32388256)
- [pyrimethanil affects reactive oxygen species metabolic process] which results in increased abundance of Reactive Oxygen Species, in Embryo, Nonmammalian (PMID 32388256)
- acetamiprid promotes the reaction [pyrimethanil results in increased response to fungicide], in Embryo, Nonmammalian (PMID 29091792)
- [iprodione co-treated with pyrimethanil co-treated with acetamiprid] results in increased response to fungicide, in Embryo, Nonmammalian (PMID 29091792)
- [iprodione co-treated with pyrimethanil] promotes the reaction [pyrachlostrobin results in increased response to fungicide], in Embryo, Nonmammalian (PMID 29091792)
- iprodione promotes the reaction [pyrimethanil results in increased response to fungicide], in Embryo, Nonmammalian (PMID 29091792)
- [pyrachlostrobin co-treated with pyrimethanil co-treated with acetamiprid] results in increased response to fungicide, in Embryo, Nonmammalian (PMID 29091792)
- [pyrachlostrobin co-treated with pyrimethanil] results in increased response to fungicide, in Embryo, Nonmammalian (PMID 29091792)
- pyrimethanil promotes the reaction [acetamiprid results in increased response to fungicide], in Embryo, Nonmammalian (PMID 29091792)
- pyrimethanil promotes the reaction [iprodione results in increased response to fungicide], in Embryo, Nonmammalian (PMID 29091792)
- pyrimethanil results in increased response to fungicide, in Embryo, Nonmammalian (PMID 29091792)
- pyrimethanil affects superoxide dismutase activity, in Embryo, Nonmammalian (PMID 32388256)
